fhuF
Escherichia coli K-12 MG1655, RegulonDB 14.5

Location: 4604875-4605663, reverse strand
Promoter sequences: the transcription start is the capital letter

Genes in order:
1. fhuF (b4367): ferric-siderophore reductase FhuF

Transcription units:
- fhuF, from promoter fhuFp2 (sigma70), start -89 from fhuF, sequence ttgcaacatgatttcatctctttcattgataatgataaccaatatcatatgataatttttAtcatttgcaagccagataaa. Weak evidence.
- fhuF, from promoter fhuFp1 (sigma70), start -31 from fhuF, sequence ttatcatttgcaagccagataaatcccttgctatcgggtaaacctatcgctatgattagcAatcattatcatttagattac; repressed by OxyR, [2Fe-2S] cluster. Weak evidence.
